# ATP synthase subunit c (atpE, PA5559); also called ATP synthase F(0) sector subunit c, Dicyclohexylcarbodiimide-binding protein, F-type ATPase subunit c, F-ATPase subunit c, Lipid-binding protein

Organism: Pseudomonas aeruginosa PAO1
Location: Cell inner membrane; Multi-pass membrane protein
General function: Involved in hydrogen ion transmembrane transporter activity
Specific function: Key component of the F(0) channel; it plays a direct role in translocation across the membrane. A homomeric c-ring of 10 subunits forms the central stalk rotor element with the F(1) delta and epsilon subunits

## Pathways
Oxidative phosphorylation (PW000919)

## Reactions
ATP + H+[cytosol] + H2O <=> ADP + phosphate + H+[periplasm]

## Metabolites
Adenosine triphosphate; ADP; Hydrogen ion; Phosphate; Water

## Gene Ontology
Component: macromolecular complex; protein complex; proton-transporting ATP synthase complex, coupling factor F(o); proton-transporting two-sector ATPase complex, proton-transporting domain
Function: cation transmembrane transporter activity; hydrogen ion transmembrane transporter activity; inorganic cation transmembrane transporter activity; ion transmembrane transporter activity; monovalent inorganic cation transmembrane transporter activity; substrate-specific transmembrane transporter activity; transmembrane transporter activity; transporter activity
Process: ATP biosynthetic process; ATP synthesis coupled proton transport; cellular nitrogen compound metabolic process; metabolic process; nitrogen compound metabolic process; nucleobase, nucleoside and nucleotide metabolic process; nucleobase, nucleoside, nucleotide and nucleic acid metabolic process; nucleoside phosphate metabolic process; nucleotide metabolic process; purine nucleoside triphosphate biosynthetic process; purine nucleotide biosynthetic process; purine nucleotide metabolic process; purine ribonucleoside triphosphate biosynthetic process